MNXR96433: Transport of dimethylnonanoylcarnitine from peroxisomes to cytosol

Reaction: O-4,8-dimethylnonanoyl-(R)-carnitine [side 1] = O-4,8-dimethylnonanoyl-(R)-carnitine [side 2]
Mass and charge balanced. Transport between compartments.

The same reaction in each source database:
- BiGG C9BRxtc (Transport of dimethylnonanoylcarnitine from peroxisomes to cytosol): 4,8 dimethylnonanoyl carnitine [cytosol] = 4,8 dimethylnonanoyl carnitine [peroxisome]
- BiGG CRNtx (Carnitine transport peroxisome to mitochondria): 4,8 dimethylnonanoyl carnitine [mitochondrion] = 4,8 dimethylnonanoyl carnitine [peroxisome]
- BiGG DMNONCRNt (4,8 dimethylnonanoyl crn transport): 4,8 dimethylnonanoyl carnitine [mitochondrion] = 4,8 dimethylnonanoyl carnitine [cytosol]
- VMH C9BRxtc: 4,8-dimethylnonanoyl carnitine [peroxisome] => 4,8-dimethylnonanoyl carnitine [cytosol]
- VMH CRNtx: 4,8-dimethylnonanoyl carnitine [peroxisome] => 4,8-dimethylnonanoyl carnitine [mitochondrion]
- VMH DMNONCRNt: 4,8-dimethylnonanoyl carnitine [cytosol] => 4,8-dimethylnonanoyl carnitine [mitochondrion]
